Altered, Photoreceptor patterning leads to Altered, Visual function
Key event relationship 1918, AOP-Wiki
Upstream event: Altered, Photoreceptor patterning
Downstream event: Altered, Visual function

Taxa (evidence): zebrafish

Part of:
- Inhibition of retinaldehyde dehydrogenase leads to population decline (AOP 297)
- Thyroperoxidase inhibition leading to altered visual function via altered photoreceptor patterning (AOP 365)

Description:
Photoreceptors in the retina of vertebrates and invertebrates are the cells that are responsible for phototransduction. Photoreceptor subtypes are characterized by different opsins (light-sensitive proteins) that respond to light with different wavelengths. The pattern of photoreceptors in the eyes therefore determines visual function. Alterations in photoreceptor patterning could include altered numbers of photoreceptor subtypes leading to an altered ratio of photoreceptor subtypes and/or altered spatial organization.

Biological plausibility:
Since different photoreceptor subtypes have different opsins that allow for perceiving light of different wavelengths, it is plausible to assume that alterations in photoreceptor patterning such as altered ratios of photoreceptor subtypes affect normal visual function.

Empirical evidence:
-
Flamarique et al. (2013) used thyroid hormone treatment to transform the UV cones of young rainbow trout into blue cones and showed that this reduced the distances and angles at which prey were located (variables that are known indicators of foraging performance). Using optical measurements and photon-catch calculations, the study showed that control rainbow trouts perceived Daphnia with greater contrast compared to thyroid-hormone-treated fish, demonstrating that the presence of UV cones enhances foraging performance of young rainbow trout.
-
Houbrechts et al. (2016) used a knockdown of deiodinase 1 and 2 in zebrafish embryos to induce transient hypothyroidism and observed decreased levels of mRNA coding for rod and cone opsins (at 3 dpf, days post fertilization) and a strong transient reduction in rods and all four cone types (at 3 dpf but no longer at 7 dpf) together with a transiently reduced response (increase of swimming activity) to light (4 dpf, but no longer at 7 dpf).
-
Van Camp et al. (2019) showed that permanent deiodinase 2 deficiency resulted in a reduction of the number of R/G cones and rods that persisted through 7 dpf together with a reduced response to light (observed at 6 dpf).
-
Frau et al. (2020) studied the consequences of differences in photoreceptor patterning across fish species. They concluded that species that are primarily nocturnal or live in low light environments such as the common sole and Senegalese sole have a less ordered mosaic cone pattern. A study of different fish species reveiled that lattice-like patterning of the cone mosaic seems to improve visual acuity. Fish taxa that live in low light environments generally do not possess lattice-like cone mosaics.

Taxonomic applicability:
-
Taxonomic
Although there are important taxonomic differences in opsin genes and in photoreceptor patterning across taxa, it is plausible to assume that the importance of proper photoreceptor patterning for normal visual function is applicable across all vertebrates and invertebrates that have eyes.
-
Life stage
It is plausible to assume that alterations of photoreceptor patterning would result in altered visual function across all life stages, but such alterations are most likely to occur during the development of the normal photoreceptor pattern, which occurs in the embryonic phase.
-
Sex
Zebrafish are undifferentiated gonochorists since both sexes initially develop an immature ovary (Maack and Segner, 2003). Immature ovary development progresses until approximately the onset of the third week. Later, in female fish immature ovaries continue to develop further, while male fish undergo transformation of ovaries into testes. Final transformation into testes varies among male individuals, however finishes usually around 6 weeks post fertilization. Effects on visual function resulting from altered photoreceptor patterning during early development are therefore expected to be independent of sex.

References:
Flamarique, I.N., 2013. Opsin switch reveals function of the ultraviolet cone in fish foraging. Proceedings of the Royal Society B-Biological Sciences 280.
Frau, S., Flamarique, I.N., Keeley, P.W., Reese, B.E., Munoz-Cueto, J.A., 2020. Straying from the flatfish retinal plan: Cone photoreceptor patterning in the common sole (Solea solea) and the Senegalese sole (Solea senegalensis). Journal of Comparative Neurology 528, 2283-2307.
Houbrechts, A.M., Vergauwen, L., Bagci, E., Van Houcke, J., Heijlen, M., Kulemeka, B., Hyde, D.R., Knapen, D., Darras, V.M., 2016. Deiodinase knockdown affects zebrafish eye development at the level of gene expression, morphology and function. Molecular and Cellular Endocrinology 424, 81-93.
Maack, G., Segner, H., 2003. Morphological development of the gonads in zebrafish. Journal of Fish Biology 62, 895-906.
Vancamp, P., Houbrechts, A.M., Darras, V.M., 2019. Insights from zebrafish deficiency models to understand the impact of local thyroid hormone regulator action on early development. General and Comparative Endocrinology 279, 45-52.